CDKL3: innate immunity interactions
Curated in InnateDB. Organism: Homo sapiens.

- APP physically associates with CDKL3 (physical association). protein array, PMID 21832049